GEX1 (SGD:S000000575)
GO-CAM causal activity model. Organism: Saccharomyces cerevisiae S288C.

Annotated activities:
- GEX1 has glutathione transmembrane transporter activity [PMID 21490148]
- GEX1 acts in glutathione transmembrane transport [PMID 21490148]
Other statements:
- GEX1 (located in cell periphery) [PMID 26928762]
- GEX1 (located in plasma membrane) [PMID 21490148]
- GEX1 (located in vacuolar membrane) [PMID 21490148]